Relations of Homo sapiens NBPF10 in Comparative Toxicogenomics Database, through Pathway Commons
Gene-to-gene relations here were derived automatically, often by joining two papers through a shared chemical. They need not mean that one gene acts on the other.

NBPF10 has its expression controlled by INS [PMID 28628672]; NOG [PMID 27188386].
NBPF10 is affected by 17beta-estradiol [PMID 23019147, 31614463]; 3-isobutyl-1-methyl-7H-xanthine [PMID 28628672]; 3-methylcholanthrene [PMID 20348232]; 4,4'-sulfonyldiphenol [PMID 25912373, 28628672]; 5-fluorouracil [PMID 16510598]; N(alpha)-methyl-L-tryptophan [PMID 31054353]; all-trans-retinoic acid [PMID 12875902]; aristolochic acid A [PMID 33212167]; beta-naphthoflavone [PMID 32858204]; bisphenol A [PMID 28628672, 31601247]; bisphenol F [PMID 28628672, 31601247]; cadmium atom [PMID 35301059]; cadmium dichloride [PMID 26472689]; calcitriol [PMID 12875902]; cinnamaldehyde [PMID 19524605]; coumarin [PMID 35688186]; dexamethasone [PMID 28628672]; dorsomorphin [PMID 27188386]; doxorubicin [PMID 29803840]; entinostat [PMID 26272509, 27188386]; formaldehyde [PMID 20655997]; fulvestrant [PMID 31601247]; indometacin [PMID 28628672]; ozone [PMID 35430440]; pesticide [PMID 27406225].
NBPF10 is affected by phenylmercury acetate [PMID 27188386]; ribonucleotide; silicon dioxide [PMID 25351596]; sodium arsenite [PMID 28595984]; trichostatin A [PMID 24935251, 26272509, 27188386]; valproic acid [PMID 24935251, 29154799]; vorinostat [PMID 27188386].
NBPF10 is in a complex with AHR.